# telomeric repeat-binding factor 1
KEGG ortholog K11110
Symbol: TERF1, TRF1

[Functional classification]
KEGG Orthology (KO) > Brite Hierarchies > Protein families: genetic information processing > DNA replication proteins
DNA replication proteins > Eukaryotic type > DNA Replication Termination Factors > Telomere proteins > Shelterin complex

[Genes in model organisms]
Homo sapiens (human): TERF1
Mus musculus (house mouse): Terf1
Rattus norvegicus (rat): Terf1
Danio rerio (zebrafish): terf1

[References]
de Lange T. Shelterin: the protein complex that shapes and safeguards human telomeres. Genes Dev 19:2100-10 (2005) doi:10.1101/gad.1346005
